CHD4: innate immunity interactions
Curated in InnateDB. Organism: Homo sapiens.

EEB physically associates with CHD4 (physical association). anti bait coimmunoprecipitation, epithelial cell, prostate gland, PMID 24457600
RNF2 (RING1B) physically associates with CHD4 (physical association). anti bait coimmunoprecipitation, epithelial cell, prostate gland, PMID 24457600